A biochemical reaction

Equation:
ATP + Selenate <=> Diphosphate + Adenylyl selenate

Compounds:
- ATP (C00002, C10H16N5O13P3)
- Diphosphate (C00013, H4P2O7)
- Adenylyl selenate (C05686, C10H14N5O10PSe)
- Selenate (C05697, H2SeO4)

Substrate-product pairs:
- Adenylyl selenate / Selenate (RC02889)

Pathways:
- Selenocompound metabolism (map00450)

The reaction described above: ATP:selenate adenylyltransferase
KEGG reaction R04929

Enzymes:
- sulfate adenylyltransferase (EC 2.7.7.4)

Orthologs:
- bifunctional enzyme CysN/CysC (cysNC, K00955)
- sulfate adenylyltransferase subunit 1 (cysN, K00956): E. coli cysN
- sulfate adenylyltransferase subunit 2 (cysD, K00957): E. coli cysD
- sulfate adenylyltransferase (sat, met3, K00958): budding yeast MET3
- 3'-phosphoadenosine 5'-phosphosulfate synthase (PAPSS, K13811): human PAPSS2, PAPSS1; Arabidopsis APS2, APS1, APS3, APS4
